MNXR155583: Diacylglycerol kinase(22:6(4Z,7Z,10Z,13Z,16Z,19Z)/18:3(6Z,9Z,12Z))

Reaction: 1,2-Diacyl-sn-glycerol(22:6(4Z,7Z,10Z,13Z,16Z,19Z)/18:3(6Z,9Z,12Z)) + ATP = 1-4,7,10,13,16,19-docosahexaenoyl-2-6,9,12-octadecatrienoyl-sn-glycerol-3-phosphate + ADP
Not balanced or not checked.

The same reaction in each source database:
- BiGG DAGK_DHA_GLNA_c (Diacylglycerol kinase(22:6(4Z,7Z,10Z,13Z,16Z,19Z)/18:3(6Z,9Z,12Z))): ADP C10H12N5O10P2 + H+ + 1-4,7,10,13,16,19-docosahexaenoyl-2-6,9,12-octadecatrienoyl-sn-glycerol-3-phosphate = ATP C10H12N5O13P3 + 1,2-Diacyl-sn-glycerol(22:6(4Z,7Z,10Z,13Z,16Z,19Z)/18:3(6Z,9Z,12Z))
